EC 1.17.4.1: ribonucleoside-diphosphate reductase (BRENDA) (part 4 of 10)
Reaction: 2'-deoxyribonucleoside 5'-diphosphate + thioredoxin disulfide + H2O = ribonucleoside 5'-diphosphate + thioredoxin
Inhibitors (-) in Escherichia coli: 1-methyl-1-hydroxyurea (10 mM, 55% inhibition) [Kjoller Larsen 1982]; 3,4-dihydroxybenzohydroxamic acid (2.5 mM, 50% inhibition) [Kjoller Larsen 1982]; 3-methyl-1-hydroxyurea (10 mM, 57% inhibition) [Kjoller Larsen 1982]; formohydroxamic acid (10 mM, 43% inhibition) [Kjoller Larsen 1982]; hydroxylamine (10 mM, complete inhibition) [Kjoller Larsen 1982]; Hydroxyurea (10 mM, complete inhibition, 0.3 mM, 50% inhibition) [Kjoller Larsen 1982]; N-hydroxyguanidine (10 mM, 89% inhibition) [Kjoller Larsen 1982]; N-hydroxyurethane (10 mM, 66% inhibition) [Kjoller Larsen 1982]; N-Methylhydroxylamine (10 mM, 94% inhibition) [Kjoller Larsen 1982]; Polyhydroxybenzohydroxamic acid [Kjoller Larsen 1982]; 1,10-phenanthroline [Lammers 1983]; 2-Nitro-imidazole trivial name azomycin [Lammers 1983]; 4-Methyl-5-amino isoquinoline-1-carboxaldehyde thiosemicarbazone [Lammers 1983]; 8-hydroxyquinoline [Lammers 1983]; 8-hydroxyquinoline 5-sulfonate [Lammers 1983]; Acetohydroxamic acid [Lammers 1983]; aurintricarboxylate oligomeric form [Lammers 1983]; EDTA [Lammers 1983, Holmgren 1981, Engström 1979]; Hydroxyurea [Lammers 1983, Stubbe 1990a, Holmgren 1981, Engström 1979, Jordan 1994]; overview: naturally occuring inhibitors e.g. proteins and nucleotides [Lammers 1983]; n-Hexanohydroxamic acid [Lammers 1983]; N-Methylhydroxylamine [Lammers 1983]; Pyridine-2-carboxaldehyde thiosemicarbazone [Lammers 1983]; cisplatin (more than 90% irreversible inhibition by inhibitor/enzyme ratios smaller than 2 under anaerobic conditions, 0.4 mM, 50% inhibition under aerobic conditions, inhibition of B1 subunit) [Smith 1989]; 2'-azido-2'-deoxynucleotides [Stubbe 1990a]; 2'-chloro-2'-deoxycytidine 5'-diphosphate [Stubbe 1990a]; 2'-halo-2'-deoxynucleotides [Stubbe 1990a]; 2-azido-UDP (rapid time dependent inactivation) [Stubbe 1990a]; 3,4,5-Trihydroxybenzohydroxamic acid [Stubbe 1990a]; overview [Stubbe 1990a]; nucleotide analogs (overview) [Stubbe 1990a]; dATP (inhibition of ADP reduction; inhibition of CDP reduction; inhibition of GDP reduction) [Holmgren 1981]; dGTP [Holmgren 1981]; dTTP (inhibition of ADP reduction) [Holmgren 1981]; CDP (competitive inhibition of UDP reduction) [Stubbe 1990b]; dATP (inhibition of CDP reduction; inhibition of UDP reduction) [Stubbe 1990b]; mechanism-based inhibitors [Stubbe 1990b]; UDP (competitive inhibition of CDP reduction) [Stubbe 1990b]; dATP (inhibition of CDP and UDP reduction is reversed by ATP; inhibition of CDP reduction; inhibition of UDP reduction) [Larsson 1966]
Inhibitors (-) in Escherichia coli: GDP [Larsson 1966]; UDP [Larsson 1966]; Synthetic peptides (which specifically inhibit the activity of virus-induced enzyme) [Thelander 1973]; 2'-deoxy-2'-azidocytidine diphosphate (inactivation) [Engström 1979]; 8-vinyl-ADP is efficiently reduced. The anti-tumoral and anti-viral activity of 8-vinyladenosine can unlikely result from inhibition of ribonucleotide diphosphate reductase [Lang 2003]; Sml1 protein (a 104-residue Saccharomyces cerevisiae protein, inhibits ribonucleotide reductase activity by binding to the R1 subunit interacting with the N-terminal domain of R1, R1-NTD, which involves a conserved two-residue sequence motif in the R1-NTD, the Sml1-R1 interaction causes SML1-dependent lethality, overview) [Zhang 2007]; (E)-2'-fluoromethylene-2'-deoxycytidine-5-diphosphate (i.e. N3dNDP, inhibitor forming a furanone intermediate. Modeling of enzyme-inhibitor complex) [Cerqueira 2007]; gemcitabine (i.e. F2dNDP, inhibitor forming a furanone intermediate. Modeling of enzyme-inhibitor complex) [Cerqueira 2007]; reaction involves formation of a keto-deoxyribonucleotide intermediate. In case of furanone inhibitors, the intermediate dissociates from the active site, depending on the solvation free energy of the 2-substituents, its influence inside the active site, and the charge transfer mechanism from a protein side chain to solution as thermodynamic driving forces. Substrates do not dissociate from the active site but complete the catalytic cycle [Cerqueira 2007]; peptide Y-R2C19 (a 20-mer peptide, which is identical to the C-terminal peptide tail of the R2 subunit and is a known competitive inhibitor of binding of the native R2 protein to R1) [Reece 2007]; caracemide [Holmgren 2010]; chlorambucil [Holmgren 2010]; cisplatin [Holmgren 2010]; Co2+ (RNR activity chelates with copper leading to inactivation) [Holmgren 2010]; dATP (inhibition by dATP has a regulatory function) [Logan 2011]
Ki in Escherichia coli: 0.007 mM for GDP (competitive vs. CDP) [Larsson 1966]; 0.5 mM for UDP (competitive vs. CDP) [Larsson 1966]
KM in Escherichia coli: 0.0015 mM for dTTP (positive effector of CDP reduction) [Larsson 1966]; 0.07 mM for ATP (positive effector of CDP reduction) [Larsson 1966]; 0.22 mM for UDP [Larsson 1966]; 0.00013 mM for glutaredoxin [Jordan 1994]; pre-steady state kinetics, overview [Seyedsayamdost 2011]
kcat in Escherichia coli: 3.33 s-1 for CDP (activity of subunit B1 assayed in the presence of an excess of subunit B2) [Stubbe 1990b]; 12.9 s-1 for CDP (activity of subunit B2 assayed in the presence of an excess of subunit B1) [Stubbe 1990b]; turnover number of wild-type and mutant proteins of R1 protein [Birgander 2005]
Specific activity in Escherichia coli: 0.59 µmol/min/mg (purified subunit B1) [Thelander 1978]; 2.86 µmol/min/mg (purified subunit B2) [Thelander 1978]; 4.21 µmol/min/mg (recombinant subunit B2) [Salowe 1986]; 6.3 µmol/min/mg (recombinant B2 subunit) [Bunker 1987]
Function in Escherichia coli: physiological function (Escherichia coli class Ib RNR converts nucleoside 5'-diphosphates to deoxynucleoside 5'-diphosphates and is expressed under iron-limited and oxidative stress conditions) [Cotruvo 2010]; as the pH is elevated, the rate-determining step of RNR can be altered from a conformational change to proton-coupled electron transfer, and the altered driving force for F3Y oxidation, by residues adjacent to it in the pathway, is responsible for this change [Seyedsayamdost 2011]; physiological function (class Ib RNR converts nucleoside 5'-diphosphates to deoxynucleoside 5'-diphosphates in iron-limited and oxidative stress conditions) [Cotruvo 2011]; RNR and the dNTP-synthesizing complex are closely linked to the replication proteins or replisome at the replication fork, coordinated organization of NrdB protein, and consequently RNR protein, with other replication proteins. NrdB is present in nucleoid-associated clusters during the replication period. These clusters disappear after replication ends. Replication hyperstructure model, overview [Sanchez-Romero 2010]; the reaction of class I RNRs involves tyrosyl or cysteinyl radicals and requires aerobic conditions, while for class II RNRs the reaction involves deoxyadenosyl or cysteinyl radicals and is independent of oxygen. The thiyl radical in class II RNR is believed to be generated directly at the active site using the cofactor 5'-deoxyadenosylcobalamin [Holmgren 2010]; physiological function (ribonucleoside diphosphate reductase is an essential enzyme for the biosynthesis of the four dNTP in all living cells) [Sanchez-Romero 2011]; RNRs are allosterically regulated on two levels, overall activity and substrate specificity. The substrate specificity is regulated by the binding of dNTPs to the specificity site, ATP and dATP upregulate the reduction of CDP and UDP, whereas dTTP upregulates GDP reduction and dGTP increases the rate of ADP reduction. This regulation is essential to maintain balanced dNTP pools for DNA synthesis and repair. The overall activity is regulated by the binding of dATP (inhibition) or ATP (stimulation) to the socalled activity site in the ATP cone domain of the alpha2 subunit of RNRs from class Ia [Logan 2011]; physiological function (the class Ib ribonucleotide reductase can initiate reduction of nucleotides to deoxynucleotides with either a MnIII 2-tyrosyl radical or a FeIII 2-tyrosyl radical cofactor in the NrdF subunit. Whereas FeIII 2-tyrosyl radical can self-assemble from FeII 2-NrdF and O2, activation of MnII 2-NrdF requires a reduced flavoprotein, NrdI, proposed to form the oxidant for cofactor assembly by reduction of O2) [Boal 2010]
Function in Escherichia coli: physiological function (isoform NrdEF is induced during H2O2 stress. Induction is mediated by the inactivation of Fur, an iron-dependent repressor. NrdEF supports cell replication in iron-depleted cells. Iron binds to NrdF when it is expressed in iron-rich cells, but NrdEF is functional only in cells that are both iron-depleted and manganese-rich) [Martin 2011]; physiological function (the enzyme converts ribonucleotides to deoxyribonucleotides, a reaction that is essential for DNA biosynthesis and repair) [Zimanyi 2016]; metabolism (the reduction of ribonucleoside diphosphate to deoxyribonucleoside diphosphate is the rate-limiting step in dNTP production) [Zhu 2017]
Expression in Escherichia coli: up-regulated (class Ib RNR is expressed under iron-limited and oxidative stress conditions) [Cotruvo 2010]; up-regulated (isoform NrdEF is induced during H2O2 stress. Induction is mediated by the inactivation of Fur, an iron-dependent repressor. NrdEF supports cell replication in iron-depleted cells. Iron binds to NrdF when it is expressed in iron-rich cells, but NrdEF is functional only in cells that are both iron-depleted and manganese-rich) [Martin 2011]; up-regulated (ribonucleotide reductase overexpression leads to a shortened chromosome replication (C period) compared with that of a wild-type strain) [Zhu 2017]
Localisation in Escherichia coli: nucleus [Zhang 2007]; RNR is located in discrete foci in a number that increases with the overlapping of replication cycles in Escherichia coli, higher amount of RNR per focus at faster growth rates [Sanchez-Romero 2011]
Source tissue in Escherichia coli: class I RNR predominates in aerobically grown cells [Sanchez-Romero 2011]
Variants in Escherichia coli: C225S (C225 appears to be one of the participants in the direct reduction of substrate) [Stubbe 1990a]; C759S (C759 may play a role in the relay of electrons between thioredoxin and subunit B1) [Stubbe 1990a]; C225A (4-6% of wild-type activity) [Stubbe 1990b]; C225S (major product formed by interaction with CDP is cytosine) [Stubbe 1990b]; C439A (4-6% of wild-type activity) [Stubbe 1990b]; C462S (in the presence of dithiothreitol the major product formed by interaction with CDP is cytosine) [Stubbe 1990b]; C754A (active with dithiothreitol as reductant, 3% of wild type activity with thioredoxin) [Stubbe 1990b]; C759A (active with dithiothreitol as reductant, 3% of wild type activity with thioredoxin) [Stubbe 1990b]; Y122F (mutant enzyme cannot generate a Y122 tyrosyl radical necessary for catalysis, 0.5% of wild-type activity) [Tong 1998]; Y122F/Y356F (0.5% of wild-type activity) [Tong 1998]; Y356F (similar properties as wild-type) [Tong 1998]; Y122H (the specific activity of mutant enzyme preparation is less than 0.5% of the wild-type activity. Mutant of R2 protein subunit, the mutant contains a novel stable paramagnetic center, named H. Deteiled characterization of center H, using 1H2H-14N/15N- and 57Fe-EDDOR in comparison with the FeIIIFeIV intermediate X observed in the iron reconstitution reaction of R2, a new tyrosyl radical on Phe208 as ligand to the diiron center) [Kolberg 2005]; N238A (the monomeric R1 protein is able to dimerize when bound by both substrate and effector and is able to reduce ribonucleotides with a comparatively high capacity) [Birgander 2005]; Y122F (subunit R2, study on kinetics of decay of W48 cation radical) [Saleh 2006]; Y122F/Y356F (subunit R2, study on kinetics of decay of W48 cation radical) [Saleh 2006]; Y356F (subunit R2, study on kinetics of decay of W48 cation radical) [Saleh 2006]; site-specific replacement of Y356 with 3,4-dihydroxyphenylalanine in the beta2 subunit and trapping the 3,4-dihydroxyphenylalanine radical intermediate in the presence of alpha2 subunit dimer, substrate and effector ATP or TTP. 3,4-Dihydroxyphenylalanine radical formation shows fast and slow phases, rapid phases are substrate-mediated conformational changes that place about 50% of the alpha2beta2 complex into an active conformation for turnover. Substrate plays a major role in conformational gating [Seyedsayamdost 2006]; C439S (the C439S mutant of the Escherichia coli R1 is catalytically inactive in vitro) [Zhang 2007]
Variants in Escherichia coli: Y730F (site-directed mutagenesis, the mutant excludes a direct superexchange mechanism between C439 and Y731 in radical transport, overview) [Reece 2007]; D84E (the mutation provides a ligand environment similar to that found in methane monooxygenase, MMO, renders this residue bidentate, and Glu204 becomes monodentate. The RNR mutant, however, remains distinct from MMO, which has a beta-1,1 type Glu-bridge, most likely due to the effects of second sphere residues) [Jensen 2009]; W48A/Y122F (the reaction remains at the level of the peroxo-intermediate, structural analysis) [Jensen 2009]; W48F/D84E (the reaction remains at the level of the peroxo-intermediate, structural analysis) [Jensen 2009]
Subunits in Escherichia coli: tetramer (alpha2,beta2, 160000 Da subunit B1 and 78000 Da subunit B2, each consisting of 2 identical or similar proteins) [Thelander 1978]; 2 * 90000 + x * ?, Novikoff hepatoma cells [Lammers 1983]; tetramer alpha,alpha'beta2, 2 * 82000 + 2 * 78000, each subunit composed of 2 polypeptide chains, subunit B1, 82000 Da, sedimentation equilibrium centrifugation, subunit B2, low speed sedimentation equilibrium centrifugation [Lammers 1983]; tetramer alpha, alpha',beta2, 2 * 80000 + 2 * 39000, SDS-PAGE [Lammers 1983]; the active form of B2 subunit contains a tyrosyl radical essential for activity [Sahlin 1990, Reichard 1983]; tetramer (alpha,alpha'beta2, 2 * 82000 + 2 * 78000, each subunit composed of 2 polypeptide chains, subunit B1, 82000 Da, sedimentation equilibrium centrifugation, subunit B2, low speed sedimentation equilibrium centrifugation) [Thelander 1973]; tyrosyl radical is stabilized by an iron center [Reichard 1983]; tetramer [Jordan 1994]; proposed in vitro mechanism for the assembly of the diferric tyrosyl radical cofactor of subunit R2 [Tong 1998]; each catalytic turnover by aerobic ribonucleotide reductase requires the assembly of the two proteins, R1 (alpha2) and R2 (beta2), to produce deoxyribonucleotides for DNA synthesis [Birgander 2005]; 2 * R1 subunit + 2 * R2 subunit, cross-talk Between the C-terminus of one subunit R1 monomer and the active site of its neighboring monomer, overview [Zhang 2007]; tetramer (2 * subunit R1 + 2 * subunit R2) [Reece 2007]; interaction of the alpha2 and beta2 subunits during the reaction, comparison to the RNR from Chlamydia trachomatis, overview [Jiang 2008c]; tetramer (alpha2beta2) [Offenbacher 2009, Seyedsayamdost 2011]; tetramer (class Ib RNR is composed of two homodimeric subunits: alpha2 or NrdE, where nucleotide reduction occurs, and beta2 or NrdF, which contains an unidentified metallocofactor that initiates nucleotide reduction) [Cotruvo 2010]; monomer or dimer (alpha or alpha2, class II RNRs) [Holmgren 2010]; structure comparisons of classI-III RNRs, model for the subunit organization of RNRs, overview [Holmgren 2010]; tetramer (alpha2beta2, class I RNRs) [Holmgren 2010]; subunit R1 contains the substrate binding site and catalyzes dehydroxylation of the 2'-hydroxyl group of the ribose ring. The tyrosine radical in R2 is in the neutral deprotonated form with the oxidized Fe(III)Fe(III) active site [Han 2011]; tetramer (class I RNR is a tetramer formed by two homodimers, subunit R1 encoded by the nrdA gene and subunit R2 encoded by the nrdB gene) [Sanchez-Romero 2011]
Subunits in Escherichia coli: monomer or dimer (class II enzymes show a monomeric or dimeric structure) [Logan 2011]; structures of the active holoenzymes of class I-III RNRs, structure comparisons, overview [Logan 2011]; oligomer (class I enzymes show a alpha2beta2 complex structure, modeling) [Logan 2011]; a complex between alpha2 and beta2 subunits forms an unprecedented alpha4beta4 ring-like structure in the presence of the negative activity effector dATP, while the active conformation is alpha2beta2. Under physiological conditions, the enzyme exists as a mixture of transient alpha2beta2 and alpha4beta4 species whose distributions are modulated by allosteric effectors. This interconversion between entails dramatic subunit rearrangements [Ando 2011]; tetramer (alpha2beta2 complex) [Olshansky 2014]
Molecular weight in Escherichia coli: 39000 alpha, alpha,beta2, 2 * 80000 + 2 * 39000, SDS-PAGE [Lammers 1983]; 78000 alpha,alphabeta2, 2 * 82000 + 2 * 78000, each subunit composed of 2 polypeptide chains, subunit B1, 82000 Da, sedimentation equilibrium centrifugation, subunit B2, low speed sedimentation equilibrium centrifugation [Lammers 1983]; 80000 alpha, alpha,beta2, 2 * 80000 + 2 * 39000, SDS-PAGE [Lammers 1983]; 82000 alpha,alphabeta2, 2 * 82000 + 2 * 78000, each subunit composed of 2 polypeptide chains, subunit B1, 82000 Da, sedimentation equilibrium centrifugation, subunit B2, low speed sedimentation equilibrium centrifugation [Lammers 1983]; 90000 2 * 90000 + x * ?, Novikoff hepatoma cells [Lammers 1983]; 78000 Da (alpha,alphabeta2, 2 * 82000 + 2 * 78000, each subunit composed of 2 polypeptide chains, subunit B1, 82000 Da, sedimentation equilibrium centrifugation, subunit B2, low speed sedimentation equilibrium centrifugation) [Thelander 1973]; 82000 Da (alpha,alphabeta2, 2 * 82000 + 2 * 78000, each subunit composed of 2 polypeptide chains, subunit B1, 82000 Da, sedimentation equilibrium centrifugation, subunit B2, low speed sedimentation equilibrium centrifugation) [Thelander 1973]
pH optimum in Escherichia coli: 7.6 (assay at) [Reece 2007, Cotruvo 2010]; 8.4 (assay at) [Seyedsayamdost 2011]; 8.5 (assay at) [Cotruvo 2011]
pH range in Escherichia coli: 6.5-9.2 (stable intermediate formation, change in the rate-limiting step at elevated pH, profiles, overview) [Seyedsayamdost 2011]
Temperature optimum in Escherichia coli: 20 °C (assay at) [Offenbacher 2009]; 37 °C (assay at) [Cotruvo 2010, Cotruvo 2011]
Crystal structure in Escherichia coli: B2 subunit, hanging drops of 0.01 ml containing 25 mg/ml of enzyme with 1 ml of 1.5 M ammonium sulfate in the well and 750 mM ammonium sulfate starting concentration in the drop, pH 6.0, crystals appear after 1 week at room temperatur [Joelson 1984]; B2 subunit, hanging drop method, crystallization in 20% polyethylene glycol 4000, 200 mM NaCl, 0.3% dioxane, 50 mM ethyl mercuric thiosalicylate, 50 mM MES buffer, pH 6.0, orthorhombic crystals, crystal structure at 2.2 A resolution [Nordlund 1990, Nordlund 1989]; two-dimensional crystals of B1 dimer enzyme-effector complex, 18 A resolution [Ribi 1987]; mutant Y122H of R2 protein subunit [Kolberg 2005]; free radical subunit R2, basic motif is a bundle of eight long helices. R2 dimer has two equivalent dinuclear iron centers. Iron atoms have both histidine and carboxyl acid ligands and are bridged by the carboxylate group of E115. The essential residue Y122 is buried inside the protein and the tyrosyl radical cannot participate directly in hydrogen abstraction [Nordlund 1993]; complex between NrdIox and MnII 2-NrdF, Two NrdI and two NrdF molecules are present in the asymmetric unit, X-ray diffraction structure determination and analysis at 2.5 A resolution [Boal 2010]; structure of a complex between alpha2 and beta2 subunits forming an unprecedented alpha4beta4 ring-like structure in the presence of the negative activity effector dATP, while the active conformation is alpha2beta2. Under physiological conditions, the enzyme exists as a mixture of transient alpha2beta2 and alpha4beta4 species whose distributions are modulated by allosteric effectors. This interconversion between entails dramatic subunit rearrangements [Ando 2011]; crystals are grown using the hanging drop vapor diffusion technique [Zimanyi 2016]
Cloning in Escherichia coli: overexpression of B2 subunit [Salowe 1986]; expression of Y122F, Y356F and Y122F/Y356F mutant enzymes in Escherichia coli [Tong 1998]; expression of chimeric R2 genes in which C-terminal sequences in Escherichia coli subunit R2 are replaced by C-terminal sequences from the mouse subunit R2 [Hamann 1998]; genes nrdA and nrdB, expression of FLAG-tagged subunits R1 and R2 in Escherichia coli strains CMT931 and CMT933 [Sanchez-Romero 2011]
Purification in Escherichia coli: chimeric R2 genes in which C-terminal sequences in Escherichia coli subunit R2 are replaced by C-terminal sequences from the mouse subunit R2 [Thelander 1978, Salowe 1986, Bunker 1987, Hamann 1998]; overproducing strain [Thelander 1978]; recombinant B2 subunit, Sephadex G-25, DEAE Bio gel, Sephadex QAE-50 [Salowe 1986]; native NrdF from strain GR536 [Cotruvo 2011]
Application in Escherichia coli: molecular biology (titration of ribonucleotide reductase expression can serve as a standard model system for studying the coordination between chromosome replication, cell division, and cell size) [Zhu 2017]
Names used in Escherichia coli: class I ribonulceotide reductase [Kolberg 2005]; RNR [Kolberg 2005, Zhang 2007, Reece 2007, Sanchez-Romero 2010, Sanchez-Romero 2011]; ribonucleotide reductase [Birgander 2005, Zhang 2007, Zimanyi 2016]; class I ribonucleotide reductase [Reece 2007, Jensen 2009]; class I RNR [Jiang 2008c, Jensen 2009, Offenbacher 2009, Sanchez-Romero 2011, Logan 2011]; class Ib ribonucleotide reductase [Cotruvo 2010, Cotruvo 2011, Boal 2010]; class Ib RNR [Cotruvo 2010, Cotruvo 2011, Holmgren 2010, Boal 2010]; NrdE [Cotruvo 2010, Cotruvo 2011, Martin 2011]; NrdF [Cotruvo 2010, Cotruvo 2011]; class Ia RNR [Holmgren 2010, Han 2011, Zimanyi 2016, Olshansky 2014, Zhu 2017]; class II RNR (cf. EC 1.17.4.2) [Holmgren 2010]; class Ia ribonucleotide reductase [Han 2011]; NrdA [Sanchez-Romero 2011, Ando 2011]; NrdB [Sanchez-Romero 2011]

References:
[Kjoller Larsen 1982] Kjoller Larsen, I.; Sj๖berg, B.M.; Thelander, L. Characterization of the active site of ribonucleotide reductase of Escherichia coli, bacteriophage T4 and mammalian cells by inhibition studies with hydroxyurea analogues (1982), Eur. J. Biochem., 125, 75-81.
[Thelander 1978] Thelander, L.; Sjöberg, B.M.; Eriksson, S. Ribonucleoside diphosphate reductase (Escherichia coli) (1978), Methods Enzymol., 51, 227-237.
[Lammers 1983] Lammers, M.; Follmann, H. The ribonucleotide reductases - a unique group of metalloenzymes essential for cell proliferation (1983), Struct. Bonding, 54, 27-91.
[Joelson 1984] Joelson, T.; Uhlin, U.; Eklund, H.; Sj๖berg, B.M.; Hahne, S.; Karlsson, M. Crystallization and preliminary crystallographic data of ribonucleotide reductase protein B2 from Escherichia coli (1984), J. Biol. Chem., 259, 9076-9077.
[Salowe 1986] Salowe, S.P.; Stubbe, J. Cloning, overproduction, and purification of the B2 subunit of ribonucleoside-diphosphate reductase (1986), J. Bacteriol., 165, 363-366.
[Sahlin 1990] Sahlin, M.; Sj๖berg, B.M.; Backes, G.; Loehr, T.; Sanders-Loehr, J. Activation of the iron-containing B2 protein of ribonucleotide reductase by hydrogen peroxide (1990), Biochem. Biophys. Res. Commun., 167, 813-818.
[Smith 1989] Smith, S.L.; Douglas, K.T. Stereoselective, strong inhibition of ribonucleotide reductase from E. coli by cisplatin (1989), Biochem. Biophys. Res. Commun., 162, 715-723.
[Stubbe 1990a] Stubbe, J. Ribonucleotide reductases (1990), Adv. Enzymol. Relat. Areas Mol. Biol., 63, 349-419.
[Holmgren 1981] Holmgren, A. Regulation of ribonucleotide reductase (1981), Curr. Top. Cell. Regul., 19, 47-76.
[Stubbe 1990b] Stubbe, J. Ribonucleotide reductases: amazing and confusing (1990), J. Biol. Chem., 265, 5329-5332.
[Larsson 1966] Larsson, A.; Reichard, P. Enzymatic synthesis of deoxyribonucleotides. IX. Allosteric effects in the reduction of pyrimidine ribonucleotides by the ribonucleoside diphosphate reductase system of Escherichia coli (1966), J. Biol. Chem., 241, 2533-2539.
[Thelander 1973] Thelander, L. Physicochemical characterization of ribonucleoside diphosphate reductase from Escherichia coli (1973), J. Biol. Chem., 248, 4591-4601.
[Nordlund 1990] Nordlund, P.; Sj๖berg, B.M.; Eklund, H. Three-dimensional structure of the free radical protein of ribonucleotide reductase (1990), Nature, 345, 593-598.
[Nordlund 1989] Nordlund, P.; Uhlin, U.; Westergren, C.; Joelsen, T.; Sj๖berg, B.M.; Eklund, H. New crystal forms of the small subunit of ribonucleotide reductase from Escherichia coli (1989), FEBS Lett., 258, 251-254.
[Ribi 1987] Ribi, H.O.; Reichard, P.; Kornberg, R.D. Two-dimensional crystals of enzyme-effector complexes: ribonucleotide reductase at 18-A resolution (1987), Biochemistry, 26, 7974-7979.
[Bunker 1987] Bunker, G.; Petersson, L.; Sjöberg, B.M.; Sahlin, M.; Chance, M.; Chance, B.; Ehrenberg, A. Extended X-ray absorption fine structure studies on the iron-containing subunit of ribonucleotide reductase from Escherichia coli (1987), Biochemistry, 26, 4708-4716.
[Reichard 1983] Reichard, P.; Ehrenberg, A. Ribonucleotide reductase - a radical enzyme (1983), Science, 221, 514-519.
[Engström 1979] Engström, Y.; Eriksson, S.; Thelander, L.; Akerman, M. Ribonucleotide reductase from calf thymus. Purification and properties (1979), Biochemistry, 18, 2941-2948.
[Jordan 1994] Jordan, A.; Pontis, E.; Atta, M.; Krook, M.; Gibert, I.; Barbe, J.; Reichard, P. A second class I ribonucleotide reductase in Enterobacteriaceae: characterization of the Salmonella typhimurium enzyme (1994), Proc. Natl. Acad. Sci. USA, 91, 12892-12896.
[Tong 1998] Tong, W.; Burdi, D.; Riggs-Gelasco, P.; Chen, S.; Edmondson, D.; Huynh, V.; Stubbe, J.; Han, S.; Arvai, A.; Tainer, J. Characterization of Y122F R2 of Escherichia coli ribonucleotide reductase by time-resolved physical biochemical methods and X-ray crystallography (1998), Biochemistry, 37, 5840-5848.
[Hamann 1998] Hamann, C.S.; Lentainge, S.; Li, L.S.; Salem, J.S.; Yang, F.D.; Cooperman, B.S. Chimeric small subunit inhibitors of mammalian ribonucleotide reductase: a dual function for the R2 C-terminus? (1998), Protein Eng., 11, 219-224.
[Kolberg 2005] Kolberg, M.; Logan, D.T.; Bleifuss, G.; Potsch, S.; Sjoberg, B.M.; Graslund, A.; Lubitz, W.; Lassmann, G.; Lendzian, F. A new tyrosyl radical on Phe208 as ligand to the diiron center in Escherichia coli ribonucleotide reductase, mutant R2-Y122H. Combined X-ray diffraction and EPR/ENDOR studies (2005), J. Biol. Chem., 280, 11233-11246.
[Birgander 2005] Birgander, P.L.; Bug, S.; Kasrayan, A.; Dahlroth, S.L.; Westman, M.; Gordon, E.; Sjoberg, B.M. Nucleotide-dependent formation of catalytically competent dimers from engineered monomeric ribonucleotide reductase protein R1 (2005), J. Biol. Chem., 280, 14997-15003.
[Lang 2003] Lang, P.; Gerez, C.; Tritsch, D.; Fontecave, M.; Biellmann, J.F.; Burger, A. Synthesis of 8-vinyladenosine 5'-di- and 5'-triphosphate: evaluation of the diphosphate compound on ribonucleotide reductase (2003), Tetrahedron, 59, 7315-7322.
[Saleh 2006] Saleh, L.; Bollinger, J.M. Cation mediation of radical transfer between Trp48 and Tyr356 during O2 activation by protein R2 of Escherichia coli ribonucleotide reductase: relevance to R1-R2 radical transfer in nucleotide reduction? (2006), Biochemistry, 45, 8823-8830.
[Seyedsayamdost 2006] Seyedsayamdost, M.R.; Stubbe, J. Site-specific replacement of Y356 with 3,4-dihydroxyphenylalanine in the beta2 subunit of E. coli ribonucleotide reductase (2006), J. Am. Chem. Soc., 128, 2522-2523.
[Nordlund 1993] Nordlund, P.; Eklund, H. Structure and function of the Escherichia coli ribonucleotide reductase protein R2 (1993), J. Mol. Biol., 232, 123-164.
[Zhang 2007] Zhang, Z.; Yang, K.; Chen, C.C.; Feser, J.; Huang, M. Role of the C terminus of the ribonucleotide reductase large subunit in enzyme regeneration and its inhibition by Sml1 (2007), Proc. Natl. Acad. Sci. USA, 104, 2217-2222.
[Cerqueira 2007] Cerqueira, N.M.; Fernandes, P.A.; Ramos, M.J. Ribonucleotide reductase: a critical enzyme for cancer chemotherapy and antiviral agents (2007), Recent Pat. Anticancer Drug Discov., 2, 11-29.
[Reece 2007] Reece, S.Y.; Seyedsayamdost, M.R.; Stubbe, J.; Nocera, D.G. Photoactive peptides for light-initiated tyrosyl radical generation and transport into ribonucleotide reductase (2007), J. Am. Chem. Soc., 129, 8500-8509.
[Jiang 2008c] Jiang, W.; Yun, D.; Saleh, L.; Bollinger, J.M.; Krebs, C. Formation and function of the manganese(IV)/iron(III) cofactor in Chlamydia trachomatis ribonucleotide reductase (2008), Biochemistry, 47, 13736-13744.
[Jensen 2009] Jensen, K.P.; Bell, C.B.; Clay, M.D.; Solomon, E.I. Peroxo-type intermediates in class I ribonucleotide reductase and related binuclear non-heme iron enzymes (2009), J. Am. Chem. Soc., 131, 12155-12171.
[Offenbacher 2009] Offenbacher, A.R.; Vassiliev, I.R.; Seyedsayamdost, M.R.; Stubbe, J.; Barry, B.A. Redox-linked structural changes in ribonucleotide reductase (2009), J. Am. Chem. Soc., 131, 7496-7497.
[Cotruvo 2010] Cotruvo, J.A.; Stubbe, J. An active dimanganese(III)-tyrosyl radical cofactor in Escherichia coli class Ib ribonucleotide reductase (2010), Biochemistry, 49, 1297-1309.
[Seyedsayamdost 2011] Seyedsayamdost, M.R.; Yee, C.S.; Stubbe, J. Use of 2,3,5-F(3)Y-beta2 and 3-NH(2)Y-alpha2 to study proton-coupled electron transfer in Escherichia coli ribonucleotide reductase (2011), Biochemistry, 50, 1403-1411.
[Cotruvo 2011] Cotruvo, J.A.; Stubbe, J. Escherichia coli class Ib ribonucleotide reductase contains a dimanganese(III)-tyrosyl radical cofactor in vivo (2011), Biochemistry, 50, 1672-1681.
[Sanchez-Romero 2010] Sanchez-Romero, M.A.; Molina, F.; Jimenez-Sanchez, A. Correlation between ribonucleoside-diphosphate reductase and three replication proteins in Escherichia coli (2010), BMC Mol. Biol., 11, 11.
[Holmgren 2010] Holmgren, A.; Sengupta, R. The use of thiols by ribonucleotide reductase (2010), Free Radic. Biol. Med., 49, 1617-1628.
[Han 2011] Han, W.G.; Noodleman, L. DFT calculations for intermediate and active states of the diiron center with a tryptophan or tyrosine radical in Escherichia coli ribonucleotide reductase (2011), Inorg. Chem., 50, 2302-2320.
[Sanchez-Romero 2011] Sanchez-Romero, M.A.; Molina, F.; Jimenez-Sanchez, A. Organization of ribonucleoside-diphosphate reductase during multifork chromosome replication in Escherichia coli (2011), Microbiology, 157, 2220-2225.
[Logan 2011] Logan, D. Closing the circle on ribonucleotide reductases (2011), Nat. Struct. Mol. Biol., 18, 251-253.
[Boal 2010] Boal, A.; Cotruvo Jr., J.; Stubbe, J.; Rosenzweig, A. Structural basis for activation of class Ib ribonucleotide reductase (2010), Science, 329, 1526-1530.
[Martin 2011] Martin, J.E.; Imlay, J.A. The alternative aerobic ribonucleotide reductase of Escherichia coli, NrdEF, is a manganese-dependent enzyme that enables cell replication during periods of iron starvation (2011), Mol. Microbiol., 80, 319-334.
[Ando 2011] Ando, N.; Brignole, E.J.; Zimanyi, C.M.; Funk, M.A.; Yokoyama, K.; Asturias, F.J.; Stubbe, J.; Drennan, C.L. Structural interconversions modulate activity of Escherichia coli ribonucleotide reductase (2011), Proc. Natl. Acad. Sci. USA, 108, 21046-21051.
[Zimanyi 2016] Zimanyi, C.M.; Chen, P.Y.; Kang, G.; Funk, M.A.; Drennan, C.L. Molecular basis for allosteric specificity regulation in class Ia ribonucleotide reductase from Escherichia coli (2016), eLife, 5, e07141 .
[Olshansky 2014] Olshansky, L.; Pizano, A.A.; Wei, Y.; Stubbe, J.; Nocera, D.G. Kinetics of hydrogen atom abstraction from substrate by an active site thiyl radical in ribonucleotide reductase (2014), J. Am. Chem. Soc., 136, 16210-16216 .
[Zhu 2017] Zhu, M.; Dai, X.; Guo, W.; Ge, Z.; Yang, M.; Wang, H.; Wang, Y.P. Manipulating the bacterial cell cycle and cell size by titrating the expression of ribonucleotide reductase (2017), mBio, 8, e01741-17 .